EC 5.5.1.20: prosolanapyrone-III cycloisomerase

Other names: prosolanapyrone II oxidase/prosolanapyrone III cyclosiomerase
Class: Isomerases (EC 5.-.-.-) > Intramolecular lyases (EC 5.5.-.-) > Intramolecular lyases (EC 5.5.1.-)
Reaction catalysed:
- prosolanapyrone III = (-)-solanapyrone A
Rhea reactions: prosolanapyrone III = (-)-solanapyrone A (RHEA:31683)
Comments:
- The enzyme is involved in the biosynthesis of the phytotoxin solanapyrone in some fungi.
- The bifunctional enzyme catalyzes the oxidation of prosolanapyrone II and the subsequent Diels Alder cycloisomerization of the product prosolanapyrone III to (-)-solanapyrone A (cf. EC 1.1.3.42).
Cofactors recorded on its proteins: FAD (1)
Pathways recorded on its proteins:
- Phytotoxin biosynthesis (1)

Swiss-Prot proteins (1 in 1 organisms):
- Alternaria solani: sol5 (D7UQ40)
